ALPHA-D-MANNOSYLCHITOBIO (cpd22258) in ModelSEED biochemistry

formula C102H168N2O22P2, charge -2, mass 1836.0; SMILES CC(=O)N[C@H]1[C@H](O[C@H]2[C@H](O)[C@@H](NC(C)=O)[C@@H](OP(=O)([O-])OP(=O)([O-])OCCC(C)CC/C=C(/C)CC/C=C(/C)CC/C=C(/C)CC/C=C(/C)CC/C=C(/C)CC/C=C(/C)CC/C=C(/C)CC/C=C(/C)CC/C=C(/C)CC/C=C(/C)CC/C=C(/C)CC/C=C(/C)CC/C=C(\C)CC/C=C(\C)CCC=C(C)C)O[C@@H]2CO)O[C@H](CO)[C@@H](O[C@@H]2O[C@H](CO)[C@@H](O)[C@H](O)[C@@H]2O)[C@@H]1O; InChIKey WFPHPSFEEKVIHM-DCZULFNESA-L

Synonyms: a beta-1,4-D-mannosylchitobiosyldiphosphodolichol; a mannosyl-(N-acetylglucosaminyl)2-diphosphodolichol; a {beta-D-mannosyl-(1->4)-N-acetyl-beta-D-glucosaminyl-(1->4)-N-acetyl-D-glucosaminyl}diphosphodolichol; alpha-D-mannosylchitobiosyldiphosphodolichol; an alpha-D-mannosylchitobiosyldiphosphodolichol; beta-1,4-D-mannosylchitobiosyldiphosphodolichol; beta-D-mannosyl-(1->4)-N,N'-diacetylchitobiosyldiphosphodolichol; beta-D-mannosyl-(1->4)-N-acetyl-beta-D-glucosaminyl-(1->4)-N-acetyl-alpha-D-glucosaminyl-diphosphodolichol

MetaCyc ALPHA-D-MANNOSYLCHITOBIO

Formed in:
- GDP-mannose + NN-DIACETYLCHITOBIOSYLDIPHOSPHODOLICHO <=> GDP + H+ + ALPHA-D-MANNOSYLCHITOBIO (rxn17521, EC 2.4.1.142)
Consumed in:
- GDP-mannose + ALPHA-D-MANNOSYLCHITOBIO <=> GDP + H+ + CPD-5161 (rxn24081, EC 2.4.1.132)